enabled by MPE1 Scer
GO-CAM causal activity model. Organism: Saccharomyces cerevisiae S288C.
Gene products: MPE1

Activities:
1. pre-mRNA binding, enabled by MPE1 [direct assay: PMID 35584695]
   occurs in: nucleus [PMID 35584695]
   part of: termination of RNA polymerase II transcription [PMID 35584695]